# References for The Myoblast Fusion Complex (MFC) Family (TC 1.N.2)

Bi, P., A. Ramirez-Martinez, H. Li, J. Cannavino, J.R. McAnally, J.M. Shelton, E. Sánchez-Ortiz, R. Bassel-Duby, and E.N. Olson. (2017). Control of muscle formation by the fusogenic micropeptide myomixer. Science 356: 323-327.
Goh, Q. and D.P. Millay. (2017). Requirement of myomaker-mediated stem cell fusion for skeletal muscle hypertrophy. Elife 6:.
Hernández, J.M. and B. Podbilewicz. (2017). The hallmarks of cell-cell fusion. Development 144: 4481-4495.
Jia, X., H. Lin, B.A. Abdalla, and Q. Nie. (2016). Characterization of miR-206 Promoter and Its Association with Birthweight in Chicken. Int J Mol Sci 17: 559.
Landemaine, A., P.Y. Rescan, and J.C. Gabillard. (2014). Myomaker mediates fusion of fast myocytes in zebrafish embryos. Biochem. Biophys. Res. Commun. 451: 480-484.
Leikina, E., D.G. Gamage, V. Prasad, J. Goykhberg, M. Crowe, J. Diao, M.M. Kozlov, L.V. Chernomordik, and D.P. Millay. (2018). Myomaker and Myomerger Work Independently to Control Distinct Steps of Membrane Remodeling during Myoblast Fusion. Dev Cell. [Epub: Ahead of Print]
Peng, S.P., X.L. Li, L. Wang, J. Ou-Yang, J. Ma, L.L. Wang, H.Y. Liu, M. Zhou, Y.L. Tang, W.S. Li, X.M. Luo, L. Cao, K. Tang, S.R. Shen, and G.Y. Li. (2006). The role of NGX6 and its deletion mutants in the proliferation, adhesion and migration of nasopharyngeal carcinoma 5-8F cells. Oncology 71: 273-281.
Schejter, E.D. (2016). Myoblast fusion: Experimental systems and cellular mechanisms. Semin Cell Dev Biol. [Epub: Ahead of Print]
Zhang, W. and S. Roy. (2017). Myomaker is required for the fusion of fast-twitch myocytes in the zebrafish embryo. Dev Biol 423: 24-33.